CDC123 (cell division cycle 123 homolog (S. cerevisiae))
Signalling relations curated in SPIKE. Organism: Homo sapiens.

Interacts with: ATP6V0D1 (IP) [PMID 16713569]; ZNF512B (Y2H) [PMID 15231748]